SynGO synapse annotation of Gabrb2
GO-CAM causal activity model. Organism: Rattus norvegicus.
Rationale: GABA B2 subunit detection in Globus pallidus synapses. 11/9/2017 Pim - Literal: " At asymmetric synapses, the majority (85%) of the synapse-associated immunogold particles were located at the edges of the synapse (Fig. 5B), accounting for 34% and 51% for pre- and postsynaptic sites, respectively (Fig. 4B), with only 15% located in the main body (Fig. 5A). However, at symmetric synapses, most (89%) GABAB2 immunogold particles were localized in the main body of the synapses (Fig. 5C-E); 41% associated with the presynaptic membrane and 48% with the postsynaptic membrane (Fig. 4B)". Experimental description: p.341: Sprague-Dawley rats (Charles River, Margate, Kent; 200 -250 g) used in the present study were maintained on a 12 hour light/dark cycle with free access to food and water. Environmental conditions for housing of the rats, and all procedures performed on them, were in accordance with the Animals (Scientific Procedures) Act 1986 (UK) and in accordance with the European Communities Council Directive (80/609/EEC). All efforts were made to minimize the suffering of the animals. -- Highlighted 11 Aug 2017

Annotated activities:
1. activity of Gabrb2 [PMID 15174078]
   occurs in: postsynaptic specialization membrane (part of GABA-ergic synapse (part of globus pallidus)) [PMID 15174078]
2. activity of Gabrb2 [PMID 15174078]
   occurs in: postsynaptic specialization membrane (part of glutamatergic synapse (part of globus pallidus)) [PMID 15174078]

Gene products: Gabrb2